RECON1: Transport, Peroxisomal
Organism: Homo sapiens
79 reactions and 1 gene.

reaction | equation | compartment | EC | gene rule | PMID
Acetoacetate transport via diffusion, glyoxysome | Acetoacetate [cytosol] <=> Acetoacetate [peroxisome/glyoxysome] | several | - | - | -
Acetaldehyde transport via diffusion, glyoxysome | Acetaldehyde [peroxisome/glyoxysome] <=> Acetaldehyde [cytosol] | several | - | - | -
Intracellular transport (peroxisome) | Acyl-dihydroxyacetone phosphate [cytosol] <=> Acyl-dihydroxyacetone phosphate [peroxisome/glyoxysome] | several | - | - | -
ADP transporter, peroxisomal | ADP [cytosol] <=> ADP [peroxisome/glyoxysome] | several | - | - | -
Fatty acid intracellular transport | Adrenyl coenzyme A [cytosol] <=> Adrenyl coenzyme A [peroxisome/glyoxysome] | several | - | - | -
Alkyl glycerol phosphate transport | 1-alkyldihydroxyacetone phosphate [cytosol] <=> 1-alkyldihydroxyacetone phosphate [peroxisome/glyoxysome] | several | - | - | -
AKG transporter  peroxisome | 2-Oxoglutarate [cytosol] <=> 2-Oxoglutarate [peroxisome/glyoxysome] | several | - | - | -
AMP transporter, peroxisome | AMP [cytosol] <=> AMP [peroxisome/glyoxysome] | several | - | - | -
Fatty acid intracellular transport | Arachidyl coenzyme A [cytosol] <=> Arachidyl coenzyme A [peroxisome/glyoxysome] | several | - | - | -
ATP transporter, peroxisomal | ATP [cytosol] <=> ATP [peroxisome/glyoxysome] | several | - | - | -
Fatty acid intracellular transport | C20:4-CoA [cytosol] <=> C20:4-CoA [peroxisome/glyoxysome] | several | - | - | -
Fatty acid intracellular transport | Cervonyl coenzyme A [cytosol] <=> Cervonyl coenzyme A [peroxisome/glyoxysome] | several | - | - | -
Fatty acid intracellular transport | Clupanodonyl CoA [cytosol] <=> Clupanodonyl CoA [peroxisome/glyoxysome] | several | - | - | -
CO2 peroxisomal transport | CO2 [cytosol] <=> CO2 [peroxisome/glyoxysome] | several | - | - | -
Coenzyme A transport, peroxisomal | CoA [cytosol] <=> CoA [peroxisome/glyoxysome] | several | - | - | -
Carnitine-propcarnitine carrier, peroxisomal | L-Carnitine [cytosol] + Propionyl-carnitine [peroxisome/glyoxysome] => L-Carnitine [peroxisome/glyoxysome] + Propionyl-carnitine [cytosol] | several | - | - | -
Carnitine acetylcarnitine carrier  peroxisomal | O Acetylcarnitine [peroxisome/glyoxysome] + L-Carnitine [cytosol] => O Acetylcarnitine [cytosol] + L-Carnitine [peroxisome/glyoxysome] | several | - | - | -
Carnitine transport peroxisome to mitochondria | 4,8 dimethylnonanoyl carnitine [peroxisome/glyoxysome] <=> 4,8 dimethylnonanoyl carnitine [mitochondria] | several | - | - | -
Fatty acid intracellular transport | Docosa-4,7,10,13,16-pentaenoyl coenzyme A [cytosol] <=> Docosa-4,7,10,13,16-pentaenoyl coenzyme A [peroxisome/glyoxysome] | several | - | - | -
Bile acid intracellular transport | Chenodeoxyglycocholate [peroxisome/glyoxysome] <=> Chenodeoxyglycocholate [cytosol] | several | - | - | -
Lipid, flip-flop intracellular transport | 3alpha,7alpha-Dihydroxy-5beta-cholestanate [mitochondria] <=> 3alpha,7alpha-Dihydroxy-5beta-cholestanate [peroxisome/glyoxysome] | several | - | - | -
Ethanol transport via diffusion, glyoxysome | Ethanol [cytosol] <=> Ethanol [peroxisome/glyoxysome] | several | - | - | -
FADH2 transport, glyoxysome | FADH2 [cytosol] <=> FADH2 [peroxisome/glyoxysome] | several | - | - | -
FAD transport by free diffusion, glyoxysome | FAD [cytosol] <=> FAD [peroxisome/glyoxysome] | several | - | - | -
D-aspartate transport, peroxisomal | D-Aspartate [peroxisome/glyoxysome] <=> D-Aspartate [cytosol] | several | - | - | -
Formyl coa transport | Formyl-CoA(4-) [peroxisome/glyoxysome] <=> Formyl-CoA(4-) [cytosol] | several | - | - | -
Lipid, flip-flop intracellular transport | Farnesyl diphosphate [peroxisome/glyoxysome] <=> Farnesyl diphosphate [cytosol] | several | - | - | -
Lipid, flip-flop intracellular transport | Farnesyl diphosphate [peroxisome/glyoxysome] <=> Farnesyl diphosphate [endoplasmic reticulum] | several | - | - | -
Bile acid intracellular transport | Glycocholate [peroxisome/glyoxysome] <=> Glycocholate [cytosol] | several | - | - | -
Bile acid intracellular transport | Glycochenodeoxycholate [peroxisome/glyoxysome] <=> Glycochenodeoxycholate [cytosol] | several | - | - | -
Glycine passive transport to peroxisome | Glycine [cytosol] <=> Glycine [peroxisome/glyoxysome] | several | - | - | -
Glyoxylate transport  peroxisomal | Glyoxylate [cytosol] <=> Glyoxylate [peroxisome/glyoxysome] | several | - | - | -
Glycolate transport, glyoxysome | Glycolate [cytosol] => Glycolate [peroxisome/glyoxysome] | several | - | - | -
Hydrogen peroxide transport via diffusion, glyoxysome | Hydrogen peroxide [cytosol] <=> Hydrogen peroxide [peroxisome/glyoxysome] | several | - | - | -
H2O transport  peroxisomal | H2O [cytosol] <=> H2O [peroxisome/glyoxysome] | several | - | - | -
Fatty acid intracellular transport | Hexacosanoyl CoA n C260CoA [cytosol] <=> Hexacosanoyl CoA n C260CoA [peroxisome/glyoxysome] | several | - | - | -
Hydroxymethylglutaryl-CoA reversible peroxisomal transport | Hydroxymethylglutaryl CoA [cytosol] <=> Hydroxymethylglutaryl CoA [peroxisome/glyoxysome] | several | - | - | -
Hdd2coa intracellular transport | Trans-Hexadec-2-enoyl-CoA [cytosol] <=> Trans-Hexadec-2-enoyl-CoA [peroxisome/glyoxysome] | several | - | - | -
Hydroxypyruate transport, peroxisomal | Hydroxypyruvate [cytosol] <=> Hydroxypyruvate [peroxisome/glyoxysome] | several | - | - | -
Hypoxanthine diffusion in peroxisome | Hypoxanthine [cytosol] => Hypoxanthine [peroxisome/glyoxysome] | several | - | - | -
H transporter, peroxisome | H+ [cytosol] <=> H+ [peroxisome/glyoxysome] | several | - | - | -
L-lysine transport, peroxisomal (irreversible) | L-Lysine [cytosol] => L-Lysine [peroxisome/glyoxysome] | several | - | - | -
NADH transporter, peroxisome | NADH [cytosol] => NADH [peroxisome/glyoxysome] | several | - | - | -
NADPH transport, glyoxysome | NADPH [cytosol] => NADPH [peroxisome/glyoxysome] | several | - | - | -
NADP transport, glyoxysome | NADP+ [peroxisome/glyoxysome] => NADP+ [cytosol] | several | - | - | -
NAD transporter, peroxisome | NADH [peroxisome/glyoxysome] => NADH [cytosol] | several | - | - | -
Sodium transport via diffusion (perioxisome) | Sodium [cytosol] <=> Sodium [peroxisome/glyoxysome] | several | - | - | -
Ammonia peroxisomal transport | Ammonium [cytosol] <=> Ammonium [peroxisome/glyoxysome] | several | - | - | -
Fatty acid intracellular transport | Nervonyl coenzyme A [cytosol] <=> Nervonyl coenzyme A [peroxisome/glyoxysome] | several | - | - | -
Fatty acid intracellular transport | Lignocericyl coenzyme A [cytosol] <=> Lignocericyl coenzyme A [peroxisome/glyoxysome] | several | - | - | -
Superoxide anion transport via diffusion (peroxisome) | Superoxide anion [cytosol] <=> Superoxide anion [peroxisome/glyoxysome] | several | - | - | -
O2 transport glycosome | O2 [cytosol] <=> O2 [peroxisome/glyoxysome] | several | - | - | -
Fatty acid intracellular transport | Octanoyl-CoA (n-C8:0CoA) [cytosol] <=> Octanoyl-CoA (n-C8:0CoA) [peroxisome/glyoxysome] | several | - | - | -
Fatty acid intracellular transport | Octadecenoyl-CoA (n-C18:1CoA) [cytosol] <=> Octadecenoyl-CoA (n-C18:1CoA) [peroxisome/glyoxysome] | several | - | - | -
Oxalate transport out of peroxisome | Oxalate [peroxisome/glyoxysome] => Oxalate [cytosol] | several | - | - | -
Phosphate transporter, peroxisome | Phosphate [cytosol] <=> Phosphate [peroxisome/glyoxysome] | several | - | - | -
Fatty acid intracellular transport | Palmitoyl-CoA (n-C16:0CoA) [cytosol] <=> Palmitoyl-CoA (n-C16:0CoA) [peroxisome/glyoxysome] | several | - | - | -
Diphosphate transporter, peroxisome | Diphosphate [cytosol] <=> Diphosphate [peroxisome/glyoxysome] | several | - | - | -
Pristanal peroxisomal transport | Pristanal c [peroxisome/glyoxysome] <=> Pristanal c [cytosol] | several | - | - | -
Pristcoa peroxisomal transport | Pristanoyl-CoA; 2,6,10,14-tetramethylpentadecanoyl-CoA [peroxisome/glyoxysome] <=> Pristanoyl-CoA; 2,6,10,14-tetramethylpentadecanoyl-CoA [cytosol] | several | - | - | -
Prist peroxisomal transport | Pristanic acid [peroxisome/glyoxysome] <=> Pristanic acid [cytosol] | several | - | - | -
Fatty acid intracellular transport | Rtotal c [cytosol] <=> Rtotal c [peroxisome/glyoxysome] | several | - | - | -
Sterol carrier protein 2 | Phytanoyl-CoA(4-) [cytosol] <=> Phytanoyl-CoA(4-) [peroxisome/glyoxysome] | several | - | SCP2 | -
Sterol carrier protein 2 | 4,8 dimethylnonanoyl-CoA [cytosol] <=> 4,8 dimethylnonanoyl-CoA [peroxisome/glyoxysome] | several | - | SCP2 | -
L-serine transport, peroxisomal | L-Serine [cytosol] <=> L-Serine [peroxisome/glyoxysome] | several | - | - | -
Sarcosine transport (peroxisomal) | Sarcosine [cytosol] => Sarcosine [peroxisome/glyoxysome] | several | - | - | -
Succinate transporter, peroxisome | Succinate [cytosol] <=> Succinate [peroxisome/glyoxysome] | several | - | - | -
2,3,4,5-Tetrahydropyridine-2-carboxylate transport, peroxisomal | 2,3,4,5-Tetrahydropyridine-2-carboxylate [cytosol] <=> 2,3,4,5-Tetrahydropyridine-2-carboxylate [peroxisome/glyoxysome] | several | - | - | -
Bile acid intracellular transport | Taurocholic acid [peroxisome/glyoxysome] <=> Taurocholic acid [cytosol] | several | - | - | -
Bile acid intracellular transport | Taurochenodeoxycholate [peroxisome/glyoxysome] <=> Taurochenodeoxycholate [cytosol] | several | - | - | -
Fatty acid intracellular transport | Tetracosahexaenoyl coenzyme A [cytosol] <=> Tetracosahexaenoyl coenzyme A [peroxisome/glyoxysome] | several | - | - | -
Fatty acid intracellular transport | Tetracosapentaenoyl coenzyme A, n-3 [cytosol] <=> Tetracosapentaenoyl coenzyme A, n-3 [peroxisome/glyoxysome] | several | - | - | -
Fatty acid intracellular transport | Tetracosapentaenoyl coenzyme A, n-6 [cytosol] <=> Tetracosapentaenoyl coenzyme A, n-6 [peroxisome/glyoxysome] | several | - | - | -
Fatty acid intracellular transport | Tetracosatetraenoyl coenzyme A [cytosol] <=> Tetracosatetraenoyl coenzyme A [peroxisome/glyoxysome] | several | - | - | -
Fatty acid intracellular transport | Stearoyl-CoA (n-C18:0CoA) [cytosol] <=> Stearoyl-CoA (n-C18:0CoA) [peroxisome/glyoxysome] | several | - | - | -
Lipid, flip-flop intracellular transport | 3alpha,7alpha,12alpha-Trihydroxy-5beta-cholestanoate [mitochondria] <=> 3alpha,7alpha,12alpha-Trihydroxy-5beta-cholestanoate [peroxisome/glyoxysome] | several | - | - | -
Urate export from peroxisome | Urate [peroxisome/glyoxysome] => Urate [cytosol] | several | - | - | -
Xanthine diffusion in peroxisome | Xanthine [cytosol] => Xanthine [peroxisome/glyoxysome] | several | - | - | -
Fatty acid intracellular transport | Timnodonyl coenzyme A [cytosol] <=> Timnodonyl coenzyme A [peroxisome/glyoxysome] | several | - | - | -